# ATOH8 (atonal bHLH transcription factor 8)

Organism: Homo sapiens
Source: CollecTRI
Content: signed transcription factor to target gene interactions collected from curated and text-mined resources

Targets with no sign in the literature, counted as activated by default (4):
- FGFR1 (fibroblast growth factor receptor 1): ExTRI; PMID 21676531
- ME3 (malic enzyme 3): ExTRI; PMID 21676531
- HAMP (hepcidin antimicrobial peptide): ExTRI; PMID 24236640
- KRT27 (keratin 27): ExTRI; PMID 21676531
